A mathematical model

Component F6P
  values: F6P = 0.2 mM
  d(F6P)/dtime = V_hk - (V_pfk - V_pfk2)
Component F26P
  values: F26P = 0.001 mM
  d(F26P)/dtime = V_pfk2
Component GAP
  values: GAP = 0.0405 mM
  d(GAP)/dtime = 2 * V_pfk - V_pk
Component PYR
  values: PYR = 0.1 mM
  d(PYR)/dtime = V_pk - (V_op + V_ldh)
Component LAC
  values: LAC = 0.5 mM
  d(LAC)/dtime = 2.25 * V_ldh + V_lac
Component ATP
  values: ATP = 2.402 mM
  d(ATP)/dtime = (2 * V_pk + 15 * V_op + V_ck - (V_hk + V_pfk + V_pfk2 + V_ATPase)) * (1 - dAMP_dATP)^(-1)
Component PCr
  values: PCr = 18.14 mM
  d(PCr)/dtime = -V_ck
Component V_hk
  values: Vmax_hk = 2.5 mM per s, Km_ATP_hk = 0.5 mM, KI_F6P = 0.068 mM
  V_hk = Vmax_hk * ATP / (ATP + Km_ATP_hk) * (1 + (F6P / KI_F6P)^4)^(-1)
Component V_pfk
  values: Vmax_pfk = 3.85 mM per s, Km_ATP_pfk = 0.05 mM, Km_F6P_pfk = 0.18 mM, Km_F26P_pfk = 0.01 mM
  V_pfk = Vmax_pfk * F6P / (F6P + Km_F6P_pfk) * ATP / (ATP + Km_ATP_pfk) * F26P / (F26P + Km_F26P_pfk) * ATP_inh * AMP_act
Component V_pfk2
  values: Vmaxf_pfk2 = 0 mM per s, Vmaxr_pfk2 = 0 mM per s, Km_ATP_pfk2 = 0.05 mM, Km_F6P_pfk2 = 0.01 mM, Km_F26P_pfk2 = 0.0001 mM
  V_pfk2 = Vmaxf_pfk2 * ATP / (ATP + Km_ATP_pfk2) * F6P / (F6P + Km_F6P_pfk2) * AMP_pfk2 - Vmaxr_pfk2 * F26P / (F26P + Km_F26P_pfk2)
Component V_pk
  values: Vmax_pk = 5 mM per s, Km_ADP_pk = 0.005 mM, Km_GAP_pk = 0.4 mM
  V_pk = Vmax_pk * GAP / (GAP + Km_GAP_pk) * ADP / (ADP + Km_ADP_pk) * 0.1104
Component V_op
  values: Vmax_op = 1 mM per s, Km_ADP_op = 0.005 mM, Km_PYR_op = 0.5 mM
  V_op = Vmax_op * PYR / (PYR + Km_PYR_op) * ADP / (ADP + Km_ADP_op) * 1 / (1 + 0.1 * 24)
Component V_ldh
  values: kf_ldh = 0 per s, kr_ldh = 0 per s
  V_ldh = kf_ldh * PYR - kr_ldh * LAC
Component V_ck
  values: kf_ck = 0 per mM s, kr_ck = 0 per mM s
  V_ck = kf_ck * PCr * ADP - kr_ck * Cr * ATP
Component Cr
  values: PCrtot = 20 mM
  Cr = PCrtot - PCr
Component V_ATPase
  values: Vmax_ATPase = 0.9355 mM per s, Km_ATP = 0.5 mM
  V_ATPase = Vmax_ATPase * ATP / (ATP + Km_ATP) * (1 + v_stim)
Component V_lac
  values: Vlac_0 = 0.355 mM per s, K_LAC_eff = 0.71 per s, K_LAC = 0.641
  V_lac = Vlac_0 * (1 + v_stim * K_LAC) - K_LAC_eff * LAC
Component ADP
  ADP = ATP / 2 * (-Q_adk + sqrt(u))
  u = Q_adk^2 + 4 * Q_adk * (ANP / ATP - 1)
Component dAMP_dATP
  dAMP_dATP = -1 + Q_adk / 2 + -0.5 * sqrt(u) + Q_adk * ANP / (ATP * sqrt(u))
Component AMP
  AMP = ANP - (ATP + ADP)
Component ATP_inh
  values: nATP = 0.4, KI_ATP = 1 mM
  ATP_inh = ((1 + nATP * ATP / KI_ATP) / (1 + ATP / KI_ATP))^4
Component AMP_act
  values: nAMP = 0.5, Ka_AMP = 0.05 mM
  AMP_act = ((1 + AMP / Ka_AMP) / (1 + nAMP * AMP / Ka_AMP))^4
Component v_stim
  values: stim = 1, to = 50 s, tend = 200 s, v1_n = 0.5, v2_n = 0, t_n_stim = 2 s
  v_stim = stim * (v1_n + v2_n * (time - to) / t_n_stim * exp(-(time - to) * unitpulseSB / t_n_stim)) * unitpulseSB
  unitpulseSB = {1 if time >= to and time <= to + tend; otherwise 0}
Component model_parameters
  values: ANP = 2.51 mM, Q_adk = 0.92
Component AMP_pfk2
  values: Kamp_pfk2 = 0.005 mM, nh_amp = 2
  AMP_pfk2 = (AMP / Kamp_pfk2)^nh_amp / (1 + (AMP / Kamp_pfk2)^nh_amp)

This is The control systems structures of energy metabolism (CellML model, repository biosimulations/biosimulations-physiome).

Publication: PMID 19828503

This CellML model represents version A of the published model (Table 1.A vPFK regulation by ATP-AMP concentrations) and runs in both PCEnv and COR to replicate the published results (Figure 2A). The units have been checked and they are consistent. We'd like to thank the original model author Mathieu Cloutier for his time spent curating the CellML model to get it matching the published model.
ABSTRACT: The biochemical regulation of energy metabolism (EM) allows cells to modulate their energetic output depending on available substrates and requirements. To this end, numerous biomolecular mechanisms exist that allow the sensing of the energetic state and corresponding adjustment of enzymatic reaction rates. This regulation is known to induce dynamic systems properties such as oscillations or perfect adaptation. Although the various mechanisms of energy regulation have been studied in detail from many angles at the experimental and theoretical levels, no framework is available for the systematic analysis of EM from a control systems perspective. In this study, we have used principles well known in control to clarify the basic system features that govern EM. The major result is a subdivision of the biomolecular mechanisms of energy regulation in terms of widely used engineering control mechanisms: proportional, integral, derivative control, and structures: feedback, cascade and feed-forward control. Evidence for each mechanism and structure is demonstrated and the implications for systems properties are shown through simulations. As the equivalence between biological systems and control components presented here is generic, it is also hypothesized that our work could eventually have an applicability that is much wider than the focus of the current study.
The original paper reference is cited below:
The control systems structures of energy metabolism, Mathieu Cloutier and Peter Wellstead, 2009, Journal of the Royal Society Interface, DOI: 10.1098/rsif.2009.0371. PubMed ID: 19828503